Mos (MGI:MGI:97052)
Organism: Mus musculus
Type: Gene Ontology causal activity model

Annotated activities:
- Mos acts causally upstream of or within regulation of meiotic nuclear division [PMID 20724447]